Regulon: VanR regulon
Species: Agrobacterium tumefaciens str. C58 (Cereon)
Database: RegPrecise 3
Biological process: Vanillate utilization
Effector: Vanillate
Regulator family: GntR/Others
Regulator locus tag: Atu1419
Regulog: VanR - Rhizobiales
Regulator type: Transcription factor
Regulation mode: repressor
Size: 3 genes in 3 operons
Method: comparative genomics reconstruction; positions are relative to the first gene's start codon

Regulated operons:
Operon vanR
  Sites: TGTATACA at -279 (score 4.9); TGAATACA at -195 (score 4.1); TGTATACA at -79 (score 4.9)
  vanR (Atu1419): Transcriptional regulator for ferulate or vanillate catabolism, GntR family
Operon metF
  Sites: TGTATACA at -236 (score 4.9); TGTATTCA at -120 (score 4.1); TGTATACA at -36 (score 4.9)
  metF (Atu1418): methylenetetrahydrofolate reductase
Operon gcvT
  Sites: TGAATACA at -225 (score 4.1); TGTATACA at -37 (score 4.9)
  gcvT (Atu1420): vanillate/3-O-methylgallate O-demethylase
